dihydrolipoyllysine-residue (2-methylpropanoyl)transferase
Rhea reaction RHEA:84647

Enzyme classification: EC 2.3.1.168, dihydrolipoyllysine-residue (2-methylpropanoyl)transferase
Equation: N(6)-[(R)-dihydrolipoyl]-L-lysyl-[protein] + 3-methylbutanoyl-CoA = N(6)-[(R)-S(8)-3-methylbutanoyldihydrolipoyl]-L-lysyl-[protein] + CoA
Left side:
- N(6)-[(R)-dihydrolipoyl]-L-lysyl-[protein]: GENERIC:10475; reactive part N(6)-[(R)-dihydrolipoyl]-L-lysine residue (CHEBI:83100)
- 3-methylbutanoyl-CoA [isovaleryl-CoA(4−)]: CHEBI:57345; formula C26H40N7O17P3S, charge -4; SMILES CC(C)CC(=O)SCCNC(=O)CCNC(=O)[C@H](O)C(C)(C)COP(=O)([O-])OP(=O)([O-])OC[C@H]1O[C@@H](n2cnc3c(N)ncnc32)[C@H](O)[C@@H]1OP(=O)([O-])[O-]
Right side:
- N(6)-[(R)-S(8)-3-methylbutanoyldihydrolipoyl]-L-lysyl-[protein]: GENERIC:20408; reactive part N(6)-[(R)-S(8)-3-methylbutanoyldihydrolipoyl]-L-lysine residue (CHEBI:233973)
- CoA [coenzyme A(4−)]: CHEBI:57287; formula C21H32N7O16P3S, charge -4; SMILES CC(C)(COP(=O)([O-])OP(=O)([O-])OC[C@H]1O[C@@H](n2cnc3c(N)ncnc32)[C@H](O)[C@@H]1OP(=O)([O-])[O-])[C@@H](O)C(=O)NCCC(=O)NCCS
Reaction SMILES (left to right): *N[C@@H](CCCCNC(=O)CCCC[C@@H](S)CCS)C(*)=O.CC(C)CC(=O)SCCNC(=O)CCNC(=O)[C@H](O)C(C)(C)COP(=O)([O-])OP(=O)([O-])OC[C@H]1O[C@@H](N2C=NC3=C2N=CN=C3N)[C@H](O)[C@@H]1OP(=O)([O-])[O-]>>*N[C@@H](CCCCNC(=O)CCCC[C@@H](S)CCSC(=O)CC(C)C)C(*)=O.CC(C)(COP(=O)([O-])OP(=O)([O-])OC[C@H]1O[C@@H](N2C=NC3=C2N=CN=C3N)[C@H](O)[C@@H]1OP(=O)([O-])[O-])[C@@H](O)C(=O)NCCC(=O)NCCS
Status: approved, chemically balanced.
Gene Ontology function: GO:0043754 dihydrolipoamide branched chain acyltransferase activity
Cross-references: MetaCyc ISOVALERYLCOA-DHLIPOAMIDE-RXN; KEGG R04097

Enzymes curated in Swiss-Prot (8 proteins, 8 organisms):
- Bos taurus (Bovine): DBT, Lipoamide acyltransferase component of branched-chain alpha-keto acid dehydrogenase complex, mitochondrial (P11181; physiological direction right-to-left; experimental; PMID:283398)
- Bacillus subtilis (strain 168): bfmBB, Lipoamide acyltransferase component of branched-chain alpha-keto acid dehydrogenase complex (P37942; physiological direction right-to-left; curator inference; PMID:4308861)
- Caenorhabditis elegans: dbt-1, Lipoamide acyltransferase component of branched-chain alpha-keto acid dehydrogenase complex, mitochondrial (Q23571; physiological direction right-to-left; by similarity)
- Homo sapiens (Human): DBT, Lipoamide acyltransferase component of branched-chain alpha-keto acid dehydrogenase complex, mitochondrial (P11182; physiological direction right-to-left; by similarity)
- Mus musculus (Mouse): Dbt, Lipoamide acyltransferase component of branched-chain alpha-keto acid dehydrogenase complex, mitochondrial (P53395; physiological direction right-to-left; by similarity)
- Mycobacterium tuberculosis (strain ATCC 25618 / H37Rv): bkdC, Dihydrolipoyllysine-residue acyltransferase component of branched-chain alpha-ketoacid dehydrogenase complex (O06159; physiological direction right-to-left; by similarity)
- Pseudomonas aeruginosa (strain ATCC 15692 / DSM 22644 / CIP 104116 / JCM 14847 / LMG 12228 / 1C / PRS 101 / PAO1): bkdB, Lipoamide acyltransferase component of branched-chain alpha-keto acid dehydrogenase complex (Q9I1M0; physiological direction right-to-left; by similarity)
- Pseudomonas putida (Arthrobacter siderocapsulatus): bkdB, Lipoamide acyltransferase component of branched-chain alpha-keto acid dehydrogenase complex (P09062; physiological direction right-to-left; by similarity)

Literature: PMID:6746648, PMID:10966480, PMID:773366
